Complex: DGAT1 homotetramer
Species: Homo sapiens
Database: CORUM
Description: Diacylglycerol O-acyltransferase 1 (DGAT1) synthesizes triacylglycerides and is required for dietary fat absorption and fat storage in humans. Depending on the purification method, DGAT1 was found to exist as homodimer and homotetramer with similar enzymatic activity.
Functions: membrane; triglyceride biosynthetic process
Drugs: Using enzyme activity experiments in microsomes from rat live, it was shown that icosapent ethyl inhibits the activity of diacylglycerol O-acyltransferases (PMID: 2853717).
Cell line: in vitro
Purification: electron microscopy
Reference: PMID 32433610

Subunits (1):
- DGAT1 (diacylglycerol O-acyltransferase 1): Diacylglycerol O-acyltransferase 1; 4 copies
